Reaction: Periplasmic lipopolysaccharide group O:55 with a long O antigen polysaccharide [side 1] = Periplasmic lipopolysaccharide group O:55 with a long O antigen polysaccharide [side 2]
Mass and charge balanced. Transport between compartments.
Compounds:
- Periplasmic lipopolysaccharide group O:55 with a long O antigen polysaccharide (MNXM1092166; biggM:LPS55__L)

The same reaction in each source database:
- BiGG: Periplasmic lipopolysaccharide group O:55 with a long O antigen polysaccharide [model boundary] = Periplasmic lipopolysaccharide group O:55 with a long O antigen polysaccharide [periplasm]

Names: Lipopolysaccharide with a long O-antigenconsisting of 15 repeat unitsgroup O:55 export

Source identifiers: BiGG DM_LPS55__L_p
MetaNetX MNXR155893
